Pathway figure: Clinical Manifestations, Pathogenesis, Diagnosis and Treatment of Peripheral Neuropathies in Connective Tissue Diseases: More Diverse and Frequent in Different Subtypes than Expected
Paper: Clinical Manifestations, Pathogenesis, Diagnosis and Treatment of Peripheral Neuropathies in Connective Tissue Diseases: More Diverse and Frequent in Different Subtypes than Expected. Lei Jin, et al. Diagnostics (Basel). 2021 Nov;11(11):1956. PMC8618211, F2
Automatic matches of the figure's words to Homo sapiens gene names (unchecked): NGF, TNF, C2, C4B, C3, CLC, CIC

Caption: Pathogenesis of peripheral neuropathy and neuropathic pain in connective tissue disease. (A) I L-1β, IL-6 and TNF-α are sensed by nociceptors, which then leads to the release of various neuropeptides, such as calcitonin gene-related protein and substance P, resulting in vasodilatation and increased vascular permeability. (B) The mediators released from sensory neurons in the periphery attract and activate immune innate cells and adaptative immune cells, release NGF and PGE2, inducing peripheral sensitisation and hyperalgesic phenomena. (C) (1) The invasion of anti-plexin D1 antibodies in the dorsal root ganglia (DRG) on which the BBB and blood–nerve barrier are absent and binding to unmyelinated small DRG neurons (primary sensory neurons), cause neuropathic pain. (2) ET-1 (endothelin-1) causes BBB hyperpermeability and activates microglia and astroglia through the ET-1/EDNRB (endothelin receptor type B) pathway in allergic inflammation. Then glial activation triggers the activation of second-order sensory neurons in the dorsal horn of the spinal cord and induces neuropathic pain. (D) (1) Cell-mediated immunity: circulating T cells recognize antigens related to endothelial cells acting as antigen-presenting cells, Increased expression of cell adhesion molecules and release of chemotactic cytokines caused by this interaction, in turn, recruit and activate neutrophils and lymphocytes with subsequent inflammation and destruction of the vascular wall. (2) Deposition of immune complexes (IC): circulating antibodies binding to endogenous or exogenous antigens forms IC which deposits on the vascular wall and activates the complement system, then the factors C3a and C5a chemotactic for neutrophils are formed. Neutrophils could infiltrate the vascular wall, phagocyte the IC and release proteolytic enzymes and oxygen-free radicals that destroy the vascular wall. (E) Due to the substantially increased number of potential antigens and the crucial permeability of the blood–nerve barrier in nodal and juxta paranodal structures, nodes of Ranvier may be a vulnerable target for autoimmunity.
